Regulon: HomR regulon
Species: Lactococcus lactis subsp. cremoris SK11
Database: RegPrecise 3
Biological process: Methionine metabolism; Cysteine metabolism
Effector: O-acetyl-L-serine
Regulator family: LysR
Regulog: HomR - Streptococcaceae
Regulator type: Transcription factor
Regulation mode: activator
Size: 1 genes in 1 operons
Method: comparative genomics reconstruction; positions are relative to the first gene's start codon

Regulated operons:
Operon metB2
  Site: GACATAGCATTTTCTTATGGC at -80 (score 4.8)
  metB2 (LACR_0831): Cystathionine gamma-lyase (EC 4.4.1.1)
